Pathway figure: YAP regulation by focal adhesion signaling
Paper: Control of cellular responses to mechanical cues through YAP/TAZ regulation. Ishani Dasgupta, et al. J Biol Chem. 2019 Nov 15;294(46):17693-17706. PMC6873206, F4
Possible Homo sapiens genes, matched automatically to the figure's text: SRC, PDK1, LATS1, LATS2, NF2, RHO

Caption: YAP regulation by focal adhesion signaling. Integrin engagement with extracellular matrix on stiff substrates triggers activation of focal adhesion signaling driven by FAK and SRC tyrosine kinases. FAK and SRC kinases modulate Hippo pathway and YAP activity in various ways. Both kinases function to activate YAP to promote cell proliferation on stiff substrates. FAK and SRC can directly phosphorylate YAP to promote its activity. In addition, FAK and SRK directly phosphorylate MOB1 and LATS1/2, respectively, to inhibit their activity. They also inhibit LATS1/2 less directly through several signaling pathways. Integrin signaling through a FAK-SRC-PI3K-PDK1 pathway inhibits LATS1/2 activity, thereby enhancing YAP nuclear enrichment. FAK-dependent activation of a RAC-PAK signaling cascade also ensures inhibition of LATS1/2 activity by phosphorylating and inhibiting NF2. Another mechanism by which focal adhesions regulate Hippo signaling is by modulating PIP2 levels. On stiff substrates, active FAK induces PLC, which reduces PIP2. Reduction of PIP2 shuts down the signaling cascade that eventually leads to the activation of RAP2. RAP2 acts both to inhibit Rho, a known inhibitor of LATS1/2, and to activate LATS1/2 by activating MAP4K kinases. Thus, increasing substrate stiffness impedes RAP2 activation by inhibiting upstream PIP2, thereby promoting nuclear translocation and activation of YAP.
